SNX18P2 (Homo sapiens): relations recorded in Comparative Toxicogenomics Database

SNX18P2 is affected by cadmium dichloride [PMID 26472689].